Current status of photodynamic technology for urothelial cancer
Current status of photodynamic technology for urothelial cancer. Keiji Inoue, et al. Cancer Sci. 2022 Feb;113(2):392-398. PMC8819295, F1

The porphyrin biosynthesis pathway in the normal cell. In normal cells, endogenous 5‐aminolevulinic acid (5‐ALA) is generated from glycine and succinyl CoA in the mitochondria. It is converted into several precursors in the cytoplasm, and protoporphyrin IX (PpIX) is synthesized in the mitochondria. Subsequently, ferrochelatase catalyzes the insertion of ferrous iron into PpIX to form heme and bilirubin. Heme is an important protein that is incorporated into the electron transport chain, which regulates the production of adenosine triphosphate (ATP) in aerobic metabolism
